Possible Homo sapiens genes, matched automatically to the figure's text: NOX4, PECAM1, SIRT1, HIF1A

Caption: Angiogenesis in aerobic exercise-induced transduction pathwayExercise can cause increases in AMP and H2O2, which subsequently activate AMPK. The activated AMPK followingly activates PGC1α, which is reinforced by the SIRT1 pathway. The activated PGC1α triggers the VEGF pathway and finally causes angiogenesis.
Paper: Redox signaling and skeletal muscle adaptation during aerobic exercise. Yingsong Zhou, et al. iScience. 2024 May 17;27(5):109643. PMC11033207, F10
Pathway figure: Redox signaling and skeletal muscle adaptation during aerobic exercise
